UBC6 (SGD:S000000902)
GO-CAM causal activity model. Organism: Saccharomyces cerevisiae S288C.

Annotated activities:
- UBC6 acts in protein monoubiquitination [direct assay: PMID 8396728]
- UBC6 acts in ERAD pathway (input MATALPHA2) [mutant phenotype: PMID 8393731]
- UBC6 acts in ERAD pathway (input STE6) [mutant phenotype: PMID 18191224]
- UBC6 acts in protein polyubiquitination [mutant phenotype: PMID 19345192]
- UBC6 acts in ERAD pathway [genetic interaction: PMID 8641272]
- UBC6 has ubiquitin-protein transferase activity; input STE6 [mutant phenotype: PMID 18191224]
- UBC6 has ubiquitin-protein transferase activity [mutant phenotype: PMID 8396728]
Other statements:
- UBC6 (located in endoplasmic reticulum membrane) [direct assay: PMID 8396728]
- UBC6 (located in endoplasmic reticulum) [high throughput direct assay: PMID 26928762]